Curated chemical-gene interactions, Comparative Toxicogenomics Database (part 3 of 9)
Organism: Mus musculus

- [bisphenol A co-treated with Diethylhexyl Phthalate co-treated with diethyl phthalate co-treated with diisononyl phthalate co-treated with di-n-octyl phthalate co-treated with Dibutyl Phthalate co-treated with the compound co-treated with diisodecyl phthalate] results in decreased expression of CAT mRNA (PMID 37364641)
- [diethyl phthalate co-treated with Diethylhexyl Phthalate co-treated with Dibutyl Phthalate co-treated with diisononyl phthalate co-treated with diisobutyl phthalate co-treated with the compound] results in decreased expression of CAT mRNA (PMID 28013214)
- [diethyl phthalate co-treated with Diethylhexyl Phthalate co-treated with diisononyl phthalate co-treated with Dibutyl Phthalate co-treated with diisobutyl phthalate co-treated with the compound] affects the expression of CAT mRNA (PMID 39150890)
- [diethyl phthalate co-treated with Diethylhexyl Phthalate co-treated with diisononyl phthalate co-treated with Dibutyl Phthalate co-treated with diisobutyl phthalate co-treated with the compound] affects the expression of CBS mRNA (PMID 39150890)
- [diethyl phthalate co-treated with Diethylhexyl Phthalate co-treated with diisononyl phthalate co-treated with Dibutyl Phthalate co-treated with diisobutyl phthalate co-treated with the compound] affects the expression of CCDC3 mRNA (PMID 39150890)
- [diethyl phthalate co-treated with Diethylhexyl Phthalate co-treated with diisononyl phthalate co-treated with Dibutyl Phthalate co-treated with diisobutyl phthalate co-treated with the compound] results in increased expression of CCL12 mRNA (PMID 40323316)
- [diethyl phthalate co-treated with Diethylhexyl Phthalate co-treated with diisononyl phthalate co-treated with Dibutyl Phthalate co-treated with diisobutyl phthalate co-treated with the compound] results in increased expression of CCL17 mRNA (PMID 40323316)
- [diethyl phthalate co-treated with Dibutyl Phthalate co-treated with diisobutyl phthalate co-treated with Diethylhexyl Phthalate co-treated with the compound co-treated with diisononyl phthalate] results in increased expression of CCL2 mRNA (PMID 37021957)
- [diethyl phthalate co-treated with Diethylhexyl Phthalate co-treated with diisononyl phthalate co-treated with Dibutyl Phthalate co-treated with diisobutyl phthalate co-treated with the compound] results in increased expression of CCL2 mRNA (PMID 40323316)
- [diethyl phthalate co-treated with Diethylhexyl Phthalate co-treated with diisononyl phthalate co-treated with Dibutyl Phthalate co-treated with diisobutyl phthalate co-treated with the compound] results in increased expression of CCL21A mRNA (PMID 40323316)
- [diethyl phthalate co-treated with Dibutyl Phthalate co-treated with diisobutyl phthalate co-treated with Diethylhexyl Phthalate co-treated with the compound co-treated with diisononyl phthalate] results in increased expression of CCL5 mRNA (PMID 37021957)
- [diethyl phthalate co-treated with Diethylhexyl Phthalate co-treated with diisononyl phthalate co-treated with Dibutyl Phthalate co-treated with diisobutyl phthalate co-treated with the compound] results in increased expression of CCL7 mRNA (PMID 40323316)
- [diethyl phthalate co-treated with Diethylhexyl Phthalate co-treated with diisononyl phthalate co-treated with Dibutyl Phthalate co-treated with diisobutyl phthalate co-treated with the compound] results in increased expression of CCN1 mRNA (PMID 40323316)
- [diethyl phthalate co-treated with Diethylhexyl Phthalate co-treated with diisononyl phthalate co-treated with Dibutyl Phthalate co-treated with diisobutyl phthalate co-treated with the compound] affects the expression of CCN4 mRNA (PMID 39150890)
- [diethyl phthalate co-treated with Dibutyl Phthalate co-treated with diisobutyl phthalate co-treated with Diethylhexyl Phthalate co-treated with the compound co-treated with diisononyl phthalate] results in decreased expression of CCND2 mRNA (PMID 39947446)
- [diethyl phthalate co-treated with Diethylhexyl Phthalate co-treated with Dibutyl Phthalate co-treated with diisononyl phthalate co-treated with diisobutyl phthalate co-treated with the compound] results in decreased expression of CCND2 mRNA (PMID 28013214)
- [Diethylhexyl Phthalate co-treated with Dibutyl Phthalate co-treated with the compound co-treated with 4-nonylphenol co-treated with 4-tert-octylphenol] results in decreased expression of CCT2 mRNA (PMID 30698749)
- [diethyl phthalate co-treated with Diethylhexyl Phthalate co-treated with diisononyl phthalate co-treated with Dibutyl Phthalate co-treated with diisobutyl phthalate co-treated with the compound] results in increased expression of CD36 mRNA (PMID 39150890)
- [diethyl phthalate co-treated with Diethylhexyl Phthalate co-treated with Dibutyl Phthalate co-treated with diisobutyl phthalate co-treated with diisononyl phthalate co-treated with the compound] results in decreased secretion of CD93 protein (PMID 38954831)
- [diethyl phthalate co-treated with Diethylhexyl Phthalate co-treated with diisononyl phthalate co-treated with Dibutyl Phthalate co-treated with diisobutyl phthalate co-treated with the compound] affects the expression of CD93 mRNA (PMID 39150890)
- [bisphenol A co-treated with Diethylhexyl Phthalate co-treated with diethyl phthalate co-treated with diisononyl phthalate co-treated with di-n-octyl phthalate co-treated with Dibutyl Phthalate co-treated with the compound co-treated with diisodecyl phthalate] results in decreased expression of CDH1 protein (PMID 37364641)
- [diethyl phthalate co-treated with Diethylhexyl Phthalate co-treated with diisononyl phthalate co-treated with Dibutyl Phthalate co-treated with diisobutyl phthalate co-treated with the compound] affects the expression of CDHR1 mRNA (PMID 39150890)
- [diethyl phthalate co-treated with Diethylhexyl Phthalate co-treated with diisononyl phthalate co-treated with Dibutyl Phthalate co-treated with diisobutyl phthalate co-treated with the compound] affects the expression of CDK5R1 mRNA (PMID 39150890)
- [diethyl phthalate co-treated with Dibutyl Phthalate co-treated with diisobutyl phthalate co-treated with Diethylhexyl Phthalate co-treated with the compound co-treated with diisononyl phthalate] results in decreased expression of CDKN1A mRNA (PMID 39947446)
- [diethyl phthalate co-treated with Diethylhexyl Phthalate co-treated with Dibutyl Phthalate co-treated with diisononyl phthalate co-treated with diisobutyl phthalate co-treated with the compound] inhibits the reaction [CGA protein results in increased expression of CDKN1A mRNA] (PMID 33316053)
- [diethyl phthalate co-treated with Dibutyl Phthalate co-treated with Diethylhexyl Phthalate co-treated with the compound co-treated with diisobutyl phthalate co-treated with diisononyl phthalate] results in decreased expression of CDKN1B mRNA (PMID 37839492)
- [diethyl phthalate co-treated with Diethylhexyl Phthalate co-treated with diisononyl phthalate co-treated with Dibutyl Phthalate co-treated with diisobutyl phthalate co-treated with the compound] affects the expression of CDKN1C mRNA (PMID 39150890)
- [diethyl phthalate co-treated with Diethylhexyl Phthalate co-treated with Dibutyl Phthalate co-treated with diisononyl phthalate co-treated with diisobutyl phthalate co-treated with the compound] results in increased expression of CDKN2A mRNA (PMID 28013214)
- [diethyl phthalate co-treated with Diethylhexyl Phthalate co-treated with diisononyl phthalate co-treated with Dibutyl Phthalate co-treated with diisobutyl phthalate co-treated with the compound] affects the expression of CDO1 mRNA (PMID 39150890)
- [1-Methyl-3-isobutylxanthine co-treated with the compound co-treated with INS protein] results in increased expression of CEBPA mRNA (PMID 26820058)
- [1-Methyl-3-isobutylxanthine co-treated with the compound co-treated with INS protein] results in increased expression of CEBPA protein (PMID 26820058)
- the compound promotes the reaction [[INS protein co-treated with Dexamethasone co-treated with 1-Methyl-3-isobutylxanthine] results in increased expression of CEBPA mRNA] (PMID 28595985)
- Curcumin inhibits the reaction [the compound promotes the reaction [[INS protein co-treated with Dexamethasone co-treated with 1-Methyl-3-isobutylxanthine] results in increased expression of CEBPA mRNA]] (PMID 28595985)
- [diethyl phthalate co-treated with Dibutyl Phthalate co-treated with diisobutyl phthalate co-treated with Diethylhexyl Phthalate co-treated with the compound co-treated with diisononyl phthalate] results in increased expression of CEBPA mRNA (PMID 37021957)
- [diethyl phthalate co-treated with Diethylhexyl Phthalate co-treated with diisononyl phthalate co-treated with Dibutyl Phthalate co-treated with diisobutyl phthalate co-treated with the compound] affects the expression of CENPM mRNA (PMID 39150890)
- [diethyl phthalate co-treated with Diethylhexyl Phthalate co-treated with diisononyl phthalate co-treated with Dibutyl Phthalate co-treated with diisobutyl phthalate co-treated with the compound] affects the expression of CERK mRNA (PMID 39150890)
- [diethyl phthalate co-treated with Diethylhexyl Phthalate co-treated with diisononyl phthalate co-treated with Dibutyl Phthalate co-treated with diisobutyl phthalate co-treated with the compound] affects the expression of CFAP299 mRNA (PMID 39150890)
- [1-Methyl-3-isobutylxanthine co-treated with the compound co-treated with INS protein] results in increased expression of CFD mRNA (PMID 26820058)
- [diethyl phthalate co-treated with Diethylhexyl Phthalate co-treated with Dibutyl Phthalate co-treated with diisononyl phthalate co-treated with diisobutyl phthalate co-treated with the compound] affects the reaction [CGA protein results in increased expression of EDN2 mRNA] (PMID 33316053)
- [diethyl phthalate co-treated with Diethylhexyl Phthalate co-treated with Dibutyl Phthalate co-treated with diisononyl phthalate co-treated with diisobutyl phthalate co-treated with the compound] affects the reaction [CGA protein results in increased expression of MMP9 mRNA] (PMID 33316053)
- [diethyl phthalate co-treated with Diethylhexyl Phthalate co-treated with Dibutyl Phthalate co-treated with diisononyl phthalate co-treated with diisobutyl phthalate co-treated with the compound] affects the reaction [CGA protein results in increased expression of PGR mRNA] (PMID 33316053)
- [diethyl phthalate co-treated with Diethylhexyl Phthalate co-treated with Dibutyl Phthalate co-treated with diisononyl phthalate co-treated with diisobutyl phthalate co-treated with the compound] affects the reaction [CGA protein results in increased expression of PLAT mRNA] (PMID 33316053)
- [diethyl phthalate co-treated with Diethylhexyl Phthalate co-treated with Dibutyl Phthalate co-treated with diisononyl phthalate co-treated with diisobutyl phthalate co-treated with the compound] inhibits the reaction [CGA protein results in increased expression of IL6 mRNA] (PMID 33316053)
- [diethyl phthalate co-treated with Diethylhexyl Phthalate co-treated with Dibutyl Phthalate co-treated with diisononyl phthalate co-treated with diisobutyl phthalate co-treated with the compound] inhibits the reaction [CGA protein results in increased expression of PTGS2 mRNA] (PMID 33316053)
- [diethyl phthalate co-treated with Diethylhexyl Phthalate co-treated with Dibutyl Phthalate co-treated with diisononyl phthalate co-treated with diisobutyl phthalate co-treated with the compound] inhibits the reaction [CGA protein results in increased expression of SERPINB2 mRNA] (PMID 33316053)
- [diethyl phthalate co-treated with Diethylhexyl Phthalate co-treated with Dibutyl Phthalate co-treated with diisononyl phthalate co-treated with diisobutyl phthalate co-treated with the compound] inhibits the reaction [CGA protein results in increased expression of SERPINE1 mRNA] (PMID 33316053)
- [diethyl phthalate co-treated with Diethylhexyl Phthalate co-treated with Dibutyl Phthalate co-treated with diisononyl phthalate co-treated with diisobutyl phthalate co-treated with the compound] inhibits the reaction [CGA protein results in increased expression of TIMP1 mRNA] (PMID 33316053)
- [diethyl phthalate co-treated with Diethylhexyl Phthalate co-treated with Dibutyl Phthalate co-treated with diisononyl phthalate co-treated with diisobutyl phthalate co-treated with the compound] inhibits the reaction [CGA protein results in increased expression of WNT4 mRNA] (PMID 33316053)
- [diethyl phthalate co-treated with Diethylhexyl Phthalate co-treated with Dibutyl Phthalate co-treated with diisononyl phthalate co-treated with diisobutyl phthalate co-treated with the compound] promotes the reaction [CGA protein results in increased expression of MMP14 mRNA] (PMID 33316053)
- [diethyl phthalate co-treated with Diethylhexyl Phthalate co-treated with Dibutyl Phthalate co-treated with diisononyl phthalate co-treated with diisobutyl phthalate co-treated with the compound] promotes the reaction [CGA protein results in increased expression of MMP16 mRNA] (PMID 33316053)
- [diethyl phthalate co-treated with Diethylhexyl Phthalate co-treated with Dibutyl Phthalate co-treated with diisononyl phthalate co-treated with diisobutyl phthalate co-treated with the compound] promotes the reaction [CGA protein results in increased expression of SLCO2A1 mRNA] (PMID 33316053)
- [diethyl phthalate co-treated with Diethylhexyl Phthalate co-treated with diisononyl phthalate co-treated with Dibutyl Phthalate co-treated with diisobutyl phthalate co-treated with the compound] affects the expression of CLIP3 mRNA (PMID 39150890)
- [diethyl phthalate co-treated with Diethylhexyl Phthalate co-treated with diisononyl phthalate co-treated with Dibutyl Phthalate co-treated with diisobutyl phthalate co-treated with the compound] affects the expression of CMAH mRNA (PMID 39150890)
- [diethyl phthalate co-treated with Diethylhexyl Phthalate co-treated with diisononyl phthalate co-treated with Dibutyl Phthalate co-treated with diisobutyl phthalate co-treated with the compound] affects the expression of CMBL mRNA (PMID 39150890)
- [Diethylhexyl Phthalate co-treated with Dibutyl Phthalate co-treated with the compound co-treated with 4-nonylphenol co-treated with 4-tert-octylphenol] results in increased expression of CNDP2 mRNA (PMID 30698749)
- [diethyl phthalate co-treated with Diethylhexyl Phthalate co-treated with diisononyl phthalate co-treated with Dibutyl Phthalate co-treated with diisobutyl phthalate co-treated with the compound] affects the expression of CNTN2 mRNA (PMID 39150890)
- [diethyl phthalate co-treated with Diethylhexyl Phthalate co-treated with diisononyl phthalate co-treated with Dibutyl Phthalate co-treated with diisobutyl phthalate co-treated with the compound] affects the expression of CNTNAP2 mRNA (PMID 39150890)
- [diethyl phthalate co-treated with Diethylhexyl Phthalate co-treated with diisononyl phthalate co-treated with Dibutyl Phthalate co-treated with diisobutyl phthalate co-treated with the compound] affects the expression of COL10A1 mRNA (PMID 39150890)
- [diethyl phthalate co-treated with Diethylhexyl Phthalate co-treated with Dibutyl Phthalate co-treated with diisobutyl phthalate co-treated with diisononyl phthalate co-treated with the compound] results in decreased secretion of COL18A1 protein (PMID 38954831)
- [diethyl phthalate co-treated with Diethylhexyl Phthalate co-treated with diisononyl phthalate co-treated with Dibutyl Phthalate co-treated with diisobutyl phthalate co-treated with the compound] affects the expression of COL1A1 mRNA (PMID 39150890)
- [the compound co-treated with COL2A1 protein] results in increased expression of IL1B protein (PMID 32308655)
- [the compound co-treated with COL2A1 protein] results in increased expression of IL6 protein (PMID 32308655)
- [diethyl phthalate co-treated with Diethylhexyl Phthalate co-treated with diisononyl phthalate co-treated with Dibutyl Phthalate co-treated with diisobutyl phthalate co-treated with the compound] affects the expression of COL3A1 mRNA (PMID 39150890)
- [diethyl phthalate co-treated with Diethylhexyl Phthalate co-treated with diisononyl phthalate co-treated with Dibutyl Phthalate co-treated with diisobutyl phthalate co-treated with the compound] affects the expression of COL6A1 mRNA (PMID 39150890)
- [diethyl phthalate co-treated with Diethylhexyl Phthalate co-treated with diisononyl phthalate co-treated with Dibutyl Phthalate co-treated with diisobutyl phthalate co-treated with the compound] affects the expression of COL6A2 mRNA (PMID 39150890)
- [diethyl phthalate co-treated with Diethylhexyl Phthalate co-treated with diisononyl phthalate co-treated with Dibutyl Phthalate co-treated with diisobutyl phthalate co-treated with the compound] affects the expression of COL8A1 mRNA (PMID 39150890)
- [diethyl phthalate co-treated with Diethylhexyl Phthalate co-treated with diisononyl phthalate co-treated with Dibutyl Phthalate co-treated with diisobutyl phthalate co-treated with the compound] affects the expression of COMT mRNA (PMID 39150890)
- CP protein inhibits the reaction [the compound results in decreased expression of GPX4 protein] (PMID 39921026)
- CP protein inhibits the reaction [the compound results in decreased expression of OCLN protein] (PMID 39921026)
- CP protein inhibits the reaction [the compound results in decreased expression of TJP1 protein] (PMID 39921026)
- CP protein inhibits the reaction [the compound results in increased expression of PTGS2 protein] (PMID 39921026)
- [diethyl phthalate co-treated with Diethylhexyl Phthalate co-treated with diisononyl phthalate co-treated with Dibutyl Phthalate co-treated with diisobutyl phthalate co-treated with the compound] affects the expression of CPNE8 mRNA (PMID 39150890)
- [bisphenol A co-treated with Diethylhexyl Phthalate co-treated with Dibutyl Phthalate co-treated with the compound co-treated with diethyl phthalate co-treated with di-n-octyl phthalate co-treated with diisodecyl phthalate co-treated with diisononyl phthalate] results in decreased expression of CPT1A mRNA (PMID 35739755)
- [bisphenol A co-treated with Diethylhexyl Phthalate co-treated with Dibutyl Phthalate co-treated with the compound co-treated with diethyl phthalate co-treated with di-n-octyl phthalate co-treated with diisodecyl phthalate co-treated with diisononyl phthalate] results in decreased expression of CPT1B mRNA (PMID 35739755)
- [bisphenol A co-treated with Diethylhexyl Phthalate co-treated with Dibutyl Phthalate co-treated with the compound co-treated with diethyl phthalate co-treated with di-n-octyl phthalate co-treated with diisodecyl phthalate co-treated with diisononyl phthalate] results in decreased expression of CPT2 mRNA (PMID 35739755)
- [diethyl phthalate co-treated with Diethylhexyl Phthalate co-treated with diisononyl phthalate co-treated with Dibutyl Phthalate co-treated with diisobutyl phthalate co-treated with the compound] affects the expression of CPZ mRNA (PMID 39150890)
- [diethyl phthalate co-treated with Diethylhexyl Phthalate co-treated with diisononyl phthalate co-treated with Dibutyl Phthalate co-treated with diisobutyl phthalate co-treated with the compound] affects the expression of CREG1 mRNA (PMID 39150890)
- [diethyl phthalate co-treated with Dibutyl Phthalate co-treated with the compound co-treated with diisodecyl phthalate co-treated with bis(2-propylheptyl)phthalate co-treated with bisphenol A co-treated with 3,5,6-trichloro-2-pyridinol co-treated with 3-phenoxybenzoic acid co-treated with Dichlorodiphenyl Dichloroethylene] results in increased expression of CRH mRNA (PMID 32518293)
- [diethyl phthalate co-treated with Dibutyl Phthalate co-treated with the compound co-treated with diisodecyl phthalate co-treated with bis(2-propylheptyl)phthalate co-treated with bisphenol A co-treated with 3,5,6-trichloro-2-pyridinol co-treated with 3-phenoxybenzoic acid co-treated with Dichlorodiphenyl Dichloroethylene] results in decreased expression of CRHR1 mRNA (PMID 32518293)
- [diethyl phthalate co-treated with Diethylhexyl Phthalate co-treated with Dibutyl Phthalate co-treated with diisobutyl phthalate co-treated with diisononyl phthalate co-treated with the compound] results in increased expression of CRP protein (PMID 38954831)
- [diethyl phthalate co-treated with Diethylhexyl Phthalate co-treated with Dibutyl Phthalate co-treated with diisobutyl phthalate co-treated with diisononyl phthalate co-treated with the compound] affects the expression of and affects the secretion of CSF1 protein (PMID 38954831)
- [diethyl phthalate co-treated with Diethylhexyl Phthalate co-treated with diisononyl phthalate co-treated with Dibutyl Phthalate co-treated with diisobutyl phthalate co-treated with the compound] affects the expression of CSRNP1 mRNA (PMID 39150890)
- [diethyl phthalate co-treated with Diethylhexyl Phthalate co-treated with diisononyl phthalate co-treated with Dibutyl Phthalate co-treated with diisobutyl phthalate co-treated with the compound] results in increased phosphorylation of CTNNB1 protein (PMID 40323316)
- [bisphenol A co-treated with Diethylhexyl Phthalate co-treated with Dibutyl Phthalate co-treated with the compound co-treated with diethyl phthalate co-treated with di-n-octyl phthalate co-treated with diisodecyl phthalate co-treated with diisononyl phthalate] results in increased expression of CXCL1 mRNA (PMID 35739755)
- [diethyl phthalate co-treated with Diethylhexyl Phthalate co-treated with Dibutyl Phthalate co-treated with diisobutyl phthalate co-treated with diisononyl phthalate co-treated with the compound] affects the expression of and affects the secretion of CXCL12 protein (PMID 38954831)
- [diethyl phthalate co-treated with Diethylhexyl Phthalate co-treated with Dibutyl Phthalate co-treated with diisobutyl phthalate co-treated with diisononyl phthalate co-treated with the compound] affects the expression of and affects the secretion of CXCL13 protein (PMID 38954831)
- [diethyl phthalate co-treated with Diethylhexyl Phthalate co-treated with diisononyl phthalate co-treated with Dibutyl Phthalate co-treated with diisobutyl phthalate co-treated with the compound] affects the expression of CXCL5 mRNA (PMID 39150890)
- [diethyl phthalate co-treated with Diethylhexyl Phthalate co-treated with diisononyl phthalate co-treated with Dibutyl Phthalate co-treated with diisobutyl phthalate co-treated with the compound] affects the expression of CYB5A mRNA (PMID 39150890)
- [bisphenol A co-treated with Diethylhexyl Phthalate co-treated with Dibutyl Phthalate co-treated with the compound co-treated with diethyl phthalate co-treated with di-n-octyl phthalate co-treated with diisodecyl phthalate co-treated with diisononyl phthalate] results in increased expression of CYBA mRNA (PMID 35739755)
- [bisphenol A co-treated with Diethylhexyl Phthalate co-treated with Dibutyl Phthalate co-treated with the compound co-treated with diethyl phthalate co-treated with di-n-octyl phthalate co-treated with diisodecyl phthalate co-treated with diisononyl phthalate] results in increased expression of CYBB mRNA (PMID 35739755)
- [bisphenol A co-treated with Diethylhexyl Phthalate co-treated with Dibutyl Phthalate co-treated with the compound co-treated with diethyl phthalate co-treated with di-n-octyl phthalate co-treated with diisodecyl phthalate co-treated with diisononyl phthalate] results in increased expression of CYCS protein (PMID 35739755)
- [Diethylhexyl Phthalate co-treated with Dibutyl Phthalate co-treated with the compound co-treated with 4-nonylphenol co-treated with 4-tert-octylphenol] results in decreased expression of CYP11A1 mRNA (PMID 28611354, 29029336)
- [Diethylhexyl Phthalate co-treated with Dibutyl Phthalate co-treated with diethyl phthalate co-treated with diisobutyl phthalate co-treated with the compound co-treated with diisononyl phthalate] results in decreased expression of CYP11A1 mRNA (PMID 30802670)
- [Diethylhexyl Phthalate co-treated with diethyl phthalate co-treated with Dibutyl Phthalate co-treated with the compound co-treated with diisononyl phthalate co-treated with diisobutyl phthalate] results in decreased expression of CYP11A1 mRNA (PMID 34597818)
- [diethyl phthalate co-treated with Dibutyl Phthalate co-treated with the compound co-treated with diisodecyl phthalate co-treated with bis(2-propylheptyl)phthalate co-treated with bisphenol A co-treated with 3,5,6-trichloro-2-pyridinol co-treated with 3-phenoxybenzoic acid co-treated with Dichlorodiphenyl Dichloroethylene] results in decreased expression of CYP11A1 mRNA (PMID 32518293)
- [diethyl phthalate co-treated with Dibutyl Phthalate co-treated with diisobutyl phthalate co-treated with Diethylhexyl Phthalate co-treated with the compound co-treated with diisononyl phthalate] results in decreased expression of CYP11A1 mRNA (PMID 39947446)
- [diethyl phthalate co-treated with Diethylhexyl Phthalate co-treated with Dibutyl Phthalate co-treated with diisononyl phthalate co-treated with diisobutyl phthalate co-treated with the compound] results in decreased expression of CYP11A1 mRNA (PMID 28013214)
- [diethyl phthalate co-treated with Diethylhexyl Phthalate co-treated with diisononyl phthalate co-treated with Dibutyl Phthalate co-treated with diisobutyl phthalate co-treated with the compound] results in decreased expression of CYP11A1 mRNA (PMID 39150890)
- [dimethyl phthalate co-treated with diethyl phthalate co-treated with Dibutyl Phthalate co-treated with the compound co-treated with Diethylhexyl Phthalate] results in decreased expression of CYP11A1 mRNA (PMID 35739735)
- [diethyl phthalate co-treated with Dibutyl Phthalate co-treated with the compound co-treated with diisodecyl phthalate co-treated with bis(2-propylheptyl)phthalate co-treated with bisphenol A co-treated with 3,5,6-trichloro-2-pyridinol co-treated with 3-phenoxybenzoic acid co-treated with Dichlorodiphenyl Dichloroethylene] results in decreased expression of CYP11B1 mRNA (PMID 32518293)
- [Diethylhexyl Phthalate co-treated with Dibutyl Phthalate co-treated with the compound co-treated with 4-nonylphenol co-treated with 4-tert-octylphenol] results in increased expression of CYP17A1 mRNA (PMID 28611354, 29029336)
- [Diethylhexyl Phthalate co-treated with Dibutyl Phthalate co-treated with diethyl phthalate co-treated with diisobutyl phthalate co-treated with the compound co-treated with diisononyl phthalate] results in decreased expression of CYP17A1 mRNA (PMID 30802670)
- [Diethylhexyl Phthalate co-treated with Dibutyl Phthalate co-treated with the compound co-treated with 4-nonylphenol co-treated with 4-tert-octylphenol] results in decreased expression of CYP19A1 mRNA (PMID 28611354, 29029336)
- [Diethylhexyl Phthalate co-treated with Dibutyl Phthalate co-treated with the compound co-treated with 4-nonylphenol co-treated with 4-tert-octylphenol] results in decreased expression of CYP19A1 protein (PMID 29029336)
- [Diethylhexyl Phthalate co-treated with diethyl phthalate co-treated with Dibutyl Phthalate co-treated with the compound co-treated with diisononyl phthalate co-treated with diisobutyl phthalate] results in decreased expression of CYP19A1 mRNA (PMID 34597818)
- [diethyl phthalate co-treated with Diethylhexyl Phthalate co-treated with Dibutyl Phthalate co-treated with diisononyl phthalate co-treated with diisobutyl phthalate co-treated with the compound] results in decreased expression of CYP19A1 mRNA (PMID 28013214)
- schizandrin B inhibits the reaction [the compound results in increased expression of CYP19A1 mRNA] (PMID 38227285)
- schizandrin B inhibits the reaction [the compound results in increased expression of CYP19A1 protein] (PMID 38227285)
- schizandrin B inhibits the reaction [the compound results in increased expression of CYP1B1 mRNA] (PMID 38227285)
- [diethyl phthalate co-treated with Diethylhexyl Phthalate co-treated with diisononyl phthalate co-treated with Dibutyl Phthalate co-treated with diisobutyl phthalate co-treated with the compound] affects the expression of CYP26B1 mRNA (PMID 39150890)
- [diethyl phthalate co-treated with Diethylhexyl Phthalate co-treated with diisononyl phthalate co-treated with Dibutyl Phthalate co-treated with diisobutyl phthalate co-treated with the compound] affects the expression of CYP2F2 mRNA (PMID 39150890)
- [Dibutyl Phthalate co-treated with Diethylhexyl Phthalate co-treated with the compound] affects the expression of CYP4F18 protein (PMID 38995844)
- [diethyl phthalate co-treated with Diethylhexyl Phthalate co-treated with diisononyl phthalate co-treated with Dibutyl Phthalate co-treated with diisobutyl phthalate co-treated with the compound] affects the expression of D16ERTD472E mRNA (PMID 39150890)
- [diethyl phthalate co-treated with Diethylhexyl Phthalate co-treated with diisononyl phthalate co-treated with Dibutyl Phthalate co-treated with diisobutyl phthalate co-treated with the compound] affects the expression of DANCR mRNA (PMID 39150890)
- [diethyl phthalate co-treated with Diethylhexyl Phthalate co-treated with diisononyl phthalate co-treated with Dibutyl Phthalate co-treated with diisobutyl phthalate co-treated with the compound] affects the expression of DCAF12L1 mRNA (PMID 39150890)
- [bisphenol A co-treated with Diethylhexyl Phthalate co-treated with diethyl phthalate co-treated with diisononyl phthalate co-treated with di-n-octyl phthalate co-treated with Dibutyl Phthalate co-treated with the compound co-treated with diisodecyl phthalate] results in increased expression of DDIT3 mRNA (PMID 37364641)

Compound: butylbenzyl phthalate (MeSH C027561)
